IL23R: pathway-derived functional interactions
Reactome functional interaction network. Organism: Homo sapiens.

- IL23R acts on [activation, same complex, shared input] STAT4.
- IL23R acts on [activation, same reaction] PIK3CA, PIK3R1.
- IL23R acts on [activation] NFKBIA, RELA, STAT1, STAT5A.
- IL23R acts on and is acted on by [activation, expression control, same complex, shared input] STAT3.
- IL23R acts on and is acted on by [activation, expression control] NFKB1.
- IL23R acts on and is inhibited (-) by [activation, inhibition] IFNG.
- IL23R is acted on by [expression control] IRF4.
- IL23R is functionally linked, without direction, to [same complex, shared input] IL12B, IL12RB1, IL23A, JAK2, SOCS3, TYK2.
- IL23R is functionally linked, without direction, to [same reaction] IL18, IL18R1, IL18RAP, IL2.